Organism: Bos taurus

Pathways
Cardiolipin Biosynthesis CL(22:5(4Z,7Z,10Z,13Z,16Z)/16:0/22:5(7Z,10Z,13Z,16Z,19Z)/18:1(11Z)) (SMP0080032); Cardiolipin Biosynthesis CL(22:5(4Z,7Z,10Z,13Z,16Z)/16:0/22:5(7Z,10Z,13Z,16Z,19Z)/18:1(9Z)) (SMP0080033); Cardiolipin Biosynthesis CL(22:5(4Z,7Z,10Z,13Z,16Z)/16:0/22:5(7Z,10Z,13Z,16Z,19Z)/18:2(9Z,12Z)) (SMP0080034); Cardiolipin Biosynthesis CL(22:5(4Z,7Z,10Z,13Z,16Z)/16:0/22:5(7Z,10Z,13Z,16Z,19Z)/20:4(5Z,8Z,11Z,14Z)) (SMP0080035); Cardiolipin Biosynthesis CL(22:5(4Z,7Z,10Z,13Z,16Z)/16:0/22:5(7Z,10Z,13Z,16Z,19Z)/22:5(4Z,7Z,10Z,13Z,16Z)) (SMP0080036); Cardiolipin Biosynthesis CL(22:5(4Z,7Z,10Z,13Z,16Z)/16:0/22:5(7Z,10Z,13Z,16Z,19Z)/22:5(7Z,10Z,13Z,16Z,19Z)) (SMP0080037); Cardiolipin Biosynthesis CL(22:5(4Z,7Z,10Z,13Z,16Z)/16:0/22:5(7Z,10Z,13Z,16Z,19Z)/22:6(4Z,7Z,10Z,13Z,16Z,19Z)) (SMP0080038); Cardiolipin Biosynthesis CL(22:5(4Z,7Z,10Z,13Z,16Z)/16:0/22:6(4Z,7Z,10Z,13Z,16Z,19Z)/16:0) (SMP0080039); Cardiolipin Biosynthesis CL(22:5(4Z,7Z,10Z,13Z,16Z)/16:0/22:6(4Z,7Z,10Z,13Z,16Z,19Z)/22:5(4Z,7Z,10Z,13Z,16Z)) (SMP0080040); Cardiolipin Biosynthesis CL(22:5(4Z,7Z,10Z,13Z,16Z)/16:0/22:6(4Z,7Z,10Z,13Z,16Z,19Z)/22:5(7Z,10Z,13Z,16Z,19Z)) (SMP0080041); Cardiolipin Biosynthesis CL(22:5(4Z,7Z,10Z,13Z,16Z)/16:0/22:6(4Z,7Z,10Z,13Z,16Z,19Z)/22:6(4Z,7Z,10Z,13Z,16Z,19Z)) (SMP0080042); Cardiolipin Biosynthesis CL(22:5(4Z,7Z,10Z,13Z,16Z)/16:1(9Z)/22:5(4Z,7Z,10Z,13Z,16Z)/16:1(9Z)) (SMP0080043); Cardiolipin Biosynthesis CL(22:5(4Z,7Z,10Z,13Z,16Z)/16:1(9Z)/22:5(4Z,7Z,10Z,13Z,16Z)/18:1(11Z)) (SMP0080044); Cardiolipin Biosynthesis CL(22:5(4Z,7Z,10Z,13Z,16Z)/16:1(9Z)/22:5(4Z,7Z,10Z,13Z,16Z)/18:1(9Z)) (SMP0080045); Cardiolipin Biosynthesis CL(22:5(4Z,7Z,10Z,13Z,16Z)/16:1(9Z)/22:5(4Z,7Z,10Z,13Z,16Z)/18:2(9Z,12Z)) (SMP0080046); Cardiolipin Biosynthesis CL(22:5(4Z,7Z,10Z,13Z,16Z)/16:1(9Z)/22:5(4Z,7Z,10Z,13Z,16Z)/20:4(5Z,8Z,11Z,14Z)) (SMP0080047); Cardiolipin Biosynthesis CL(22:5(4Z,7Z,10Z,13Z,16Z)/16:1(9Z)/22:5(4Z,7Z,10Z,13Z,16Z)/22:5(4Z,7Z,10Z,13Z,16Z)) (SMP0080048); Cardiolipin Biosynthesis CL(22:5(4Z,7Z,10Z,13Z,16Z)/16:1(9Z)/22:5(4Z,7Z,10Z,13Z,16Z)/22:5(7Z,10Z,13Z,16Z,19Z)) (SMP0080049); Cardiolipin Biosynthesis CL(22:5(4Z,7Z,10Z,13Z,16Z)/16:1(9Z)/22:5(4Z,7Z,10Z,13Z,16Z)/22:6(4Z,7Z,10Z,13Z,16Z,19Z)) (SMP0080050); Cardiolipin Biosynthesis CL(22:5(4Z,7Z,10Z,13Z,16Z)/16:1(9Z)/22:5(7Z,10Z,13Z,16Z,19Z)/16:0) (SMP0080051); Cardiolipin Biosynthesis CL(22:5(4Z,7Z,10Z,13Z,16Z)/16:1(9Z)/22:5(7Z,10Z,13Z,16Z,19Z)/16:1(9Z)) (SMP0080052); Cardiolipin Biosynthesis CL(22:5(4Z,7Z,10Z,13Z,16Z)/16:1(9Z)/22:5(7Z,10Z,13Z,16Z,19Z)/18:0) (SMP0080053); Cardiolipin Biosynthesis CL(22:5(4Z,7Z,10Z,13Z,16Z)/16:1(9Z)/22:5(7Z,10Z,13Z,16Z,19Z)/18:1(11Z)) (SMP0080054); Cardiolipin Biosynthesis CL(22:5(4Z,7Z,10Z,13Z,16Z)/16:1(9Z)/22:5(7Z,10Z,13Z,16Z,19Z)/18:1(9Z)) (SMP0080055); Cardiolipin Biosynthesis CL(22:5(4Z,7Z,10Z,13Z,16Z)/16:1(9Z)/22:5(7Z,10Z,13Z,16Z,19Z)/18:2(9Z,12Z)) (SMP0080056); Cardiolipin Biosynthesis CL(22:5(4Z,7Z,10Z,13Z,16Z)/16:1(9Z)/22:5(7Z,10Z,13Z,16Z,19Z)/20:4(5Z,8Z,11Z,14Z)) (SMP0080057); Cardiolipin Biosynthesis CL(22:5(4Z,7Z,10Z,13Z,16Z)/16:1(9Z)/22:5(7Z,10Z,13Z,16Z,19Z)/22:5(4Z,7Z,10Z,13Z,16Z)) (SMP0080058); Cardiolipin Biosynthesis CL(22:5(4Z,7Z,10Z,13Z,16Z)/16:1(9Z)/22:5(7Z,10Z,13Z,16Z,19Z)/22:5(7Z,10Z,13Z,16Z,19Z)) (SMP0080059); Cardiolipin Biosynthesis CL(22:5(4Z,7Z,10Z,13Z,16Z)/16:1(9Z)/22:5(7Z,10Z,13Z,16Z,19Z)/22:6(4Z,7Z,10Z,13Z,16Z,19Z)) (SMP0080060); Cardiolipin Biosynthesis CL(22:5(4Z,7Z,10Z,13Z,16Z)/16:1(9Z)/22:6(4Z,7Z,10Z,13Z,16Z,19Z)/16:1(9Z)) (SMP0080061); Cardiolipin Biosynthesis CL(22:5(4Z,7Z,10Z,13Z,16Z)/16:1(9Z)/22:6(4Z,7Z,10Z,13Z,16Z,19Z)/22:5(4Z,7Z,10Z,13Z,16Z)) (SMP0080062); Cardiolipin Biosynthesis CL(22:5(4Z,7Z,10Z,13Z,16Z)/16:1(9Z)/22:6(4Z,7Z,10Z,13Z,16Z,19Z)/22:5(7Z,10Z,13Z,16Z,19Z)) (SMP0080063); Cardiolipin Biosynthesis CL(22:5(4Z,7Z,10Z,13Z,16Z)/16:1(9Z)/22:6(4Z,7Z,10Z,13Z,16Z,19Z)/22:6(4Z,7Z,10Z,13Z,16Z,19Z)) (SMP0080064); Cardiolipin Biosynthesis CL(22:5(4Z,7Z,10Z,13Z,16Z)/18:0/22:5(4Z,7Z,10Z,13Z,16Z)/16:1(9Z)) (SMP0080065); Cardiolipin Biosynthesis CL(22:5(4Z,7Z,10Z,13Z,16Z)/18:0/22:5(4Z,7Z,10Z,13Z,16Z)/18:0) (SMP0080066); Cardiolipin Biosynthesis CL(22:5(4Z,7Z,10Z,13Z,16Z)/18:0/22:5(4Z,7Z,10Z,13Z,16Z)/18:1(11Z)) (SMP0080067); Cardiolipin Biosynthesis CL(22:5(4Z,7Z,10Z,13Z,16Z)/18:0/22:5(4Z,7Z,10Z,13Z,16Z)/18:1(9Z)) (SMP0080068); Cardiolipin Biosynthesis CL(22:5(4Z,7Z,10Z,13Z,16Z)/18:0/22:5(4Z,7Z,10Z,13Z,16Z)/18:2(9Z,12Z)) (SMP0080069); Cardiolipin Biosynthesis CL(22:5(4Z,7Z,10Z,13Z,16Z)/18:0/22:5(4Z,7Z,10Z,13Z,16Z)/20:4(5Z,8Z,11Z,14Z)) (SMP0080070); Cardiolipin Biosynthesis CL(22:5(4Z,7Z,10Z,13Z,16Z)/18:0/22:5(4Z,7Z,10Z,13Z,16Z)/22:5(4Z,7Z,10Z,13Z,16Z)) (SMP0080071); Cardiolipin Biosynthesis CL(22:5(4Z,7Z,10Z,13Z,16Z)/18:0/22:5(4Z,7Z,10Z,13Z,16Z)/22:5(7Z,10Z,13Z,16Z,19Z)) (SMP0080072); Cardiolipin Biosynthesis CL(22:5(4Z,7Z,10Z,13Z,16Z)/18:0/22:5(4Z,7Z,10Z,13Z,16Z)/22:6(4Z,7Z,10Z,13Z,16Z,19Z)) (SMP0080073); Cardiolipin Biosynthesis CL(22:5(4Z,7Z,10Z,13Z,16Z)/18:0/22:5(7Z,10Z,13Z,16Z,19Z)/16:0) (SMP0080074); Cardiolipin Biosynthesis CL(22:5(4Z,7Z,10Z,13Z,16Z)/18:0/22:5(7Z,10Z,13Z,16Z,19Z)/16:1(9Z)) (SMP0080075); Cardiolipin Biosynthesis CL(22:5(4Z,7Z,10Z,13Z,16Z)/18:0/22:5(7Z,10Z,13Z,16Z,19Z)/18:0) (SMP0080076); Cardiolipin Biosynthesis CL(22:5(4Z,7Z,10Z,13Z,16Z)/18:0/22:5(7Z,10Z,13Z,16Z,19Z)/18:1(11Z)) (SMP0080077); Cardiolipin Biosynthesis CL(22:5(4Z,7Z,10Z,13Z,16Z)/18:0/22:5(7Z,10Z,13Z,16Z,19Z)/18:1(9Z)) (SMP0080078); Cardiolipin Biosynthesis CL(22:5(4Z,7Z,10Z,13Z,16Z)/18:0/22:5(7Z,10Z,13Z,16Z,19Z)/18:2(9Z,12Z)) (SMP0080079); Cardiolipin Biosynthesis CL(22:5(4Z,7Z,10Z,13Z,16Z)/18:0/22:5(7Z,10Z,13Z,16Z,19Z)/20:4(5Z,8Z,11Z,14Z)) (SMP0080080); Cardiolipin Biosynthesis CL(22:5(4Z,7Z,10Z,13Z,16Z)/18:0/22:5(7Z,10Z,13Z,16Z,19Z)/22:5(4Z,7Z,10Z,13Z,16Z)) (SMP0080081); Cardiolipin Biosynthesis CL(22:5(4Z,7Z,10Z,13Z,16Z)/18:0/22:5(7Z,10Z,13Z,16Z,19Z)/22:5(7Z,10Z,13Z,16Z,19Z)) (SMP0080082); Cardiolipin Biosynthesis CL(22:5(4Z,7Z,10Z,13Z,16Z)/18:0/22:5(7Z,10Z,13Z,16Z,19Z)/22:6(4Z,7Z,10Z,13Z,16Z,19Z)) (SMP0080083); Cardiolipin Biosynthesis CL(22:5(4Z,7Z,10Z,13Z,16Z)/18:0/22:6(4Z,7Z,10Z,13Z,16Z,19Z)/18:0) (SMP0080084); Cardiolipin Biosynthesis CL(22:5(4Z,7Z,10Z,13Z,16Z)/18:0/22:6(4Z,7Z,10Z,13Z,16Z,19Z)/22:5(4Z,7Z,10Z,13Z,16Z)) (SMP0080085); Cardiolipin Biosynthesis CL(22:5(4Z,7Z,10Z,13Z,16Z)/18:0/22:6(4Z,7Z,10Z,13Z,16Z,19Z)/22:5(7Z,10Z,13Z,16Z,19Z)) (SMP0080086); Cardiolipin Biosynthesis CL(22:5(4Z,7Z,10Z,13Z,16Z)/18:0/22:6(4Z,7Z,10Z,13Z,16Z,19Z)/22:6(4Z,7Z,10Z,13Z,16Z,19Z)) (SMP0080087); Cardiolipin Biosynthesis CL(22:5(4Z,7Z,10Z,13Z,16Z)/18:1(11Z)/22:5(4Z,7Z,10Z,13Z,16Z)/18:1(11Z)) (SMP0080088); Cardiolipin Biosynthesis CL(22:5(4Z,7Z,10Z,13Z,16Z)/18:1(11Z)/22:5(4Z,7Z,10Z,13Z,16Z)/18:1(9Z)) (SMP0080089); Cardiolipin Biosynthesis CL(22:5(4Z,7Z,10Z,13Z,16Z)/18:1(11Z)/22:5(4Z,7Z,10Z,13Z,16Z)/18:2(9Z,12Z)) (SMP0080090); Cardiolipin Biosynthesis CL(22:5(4Z,7Z,10Z,13Z,16Z)/18:1(11Z)/22:5(4Z,7Z,10Z,13Z,16Z)/20:4(5Z,8Z,11Z,14Z)) (SMP0080091); Cardiolipin Biosynthesis CL(22:5(4Z,7Z,10Z,13Z,16Z)/18:1(11Z)/22:5(4Z,7Z,10Z,13Z,16Z)/22:5(4Z,7Z,10Z,13Z,16Z)) (SMP0080092); Cardiolipin Biosynthesis CL(22:5(4Z,7Z,10Z,13Z,16Z)/18:1(11Z)/22:5(4Z,7Z,10Z,13Z,16Z)/22:5(7Z,10Z,13Z,16Z,19Z)) (SMP0080093); Cardiolipin Biosynthesis CL(22:5(4Z,7Z,10Z,13Z,16Z)/18:1(11Z)/22:5(4Z,7Z,10Z,13Z,16Z)/22:6(4Z,7Z,10Z,13Z,16Z,19Z)) (SMP0080094); Cardiolipin Biosynthesis CL(22:5(4Z,7Z,10Z,13Z,16Z)/18:1(11Z)/22:5(7Z,10Z,13Z,16Z,19Z)/16:0) (SMP0080095); Cardiolipin Biosynthesis CL(22:5(4Z,7Z,10Z,13Z,16Z)/18:1(11Z)/22:5(7Z,10Z,13Z,16Z,19Z)/16:1(9Z)) (SMP0080096); Cardiolipin Biosynthesis CL(22:5(4Z,7Z,10Z,13Z,16Z)/18:1(11Z)/22:5(7Z,10Z,13Z,16Z,19Z)/18:0) (SMP0080097); Cardiolipin Biosynthesis CL(22:5(4Z,7Z,10Z,13Z,16Z)/18:1(11Z)/22:5(7Z,10Z,13Z,16Z,19Z)/18:1(11Z)) (SMP0080098); Cardiolipin Biosynthesis CL(22:5(4Z,7Z,10Z,13Z,16Z)/18:1(11Z)/22:5(7Z,10Z,13Z,16Z,19Z)/18:1(9Z)) (SMP0080099); Cardiolipin Biosynthesis CL(22:5(4Z,7Z,10Z,13Z,16Z)/18:1(11Z)/22:5(7Z,10Z,13Z,16Z,19Z)/18:2(9Z,12Z)) (SMP0080100); Cardiolipin Biosynthesis CL(22:5(4Z,7Z,10Z,13Z,16Z)/18:1(11Z)/22:5(7Z,10Z,13Z,16Z,19Z)/20:4(5Z,8Z,11Z,14Z)) (SMP0080101); Cardiolipin Biosynthesis CL(22:5(4Z,7Z,10Z,13Z,16Z)/18:1(11Z)/22:5(7Z,10Z,13Z,16Z,19Z)/22:5(4Z,7Z,10Z,13Z,16Z)) (SMP0080102); Cardiolipin Biosynthesis CL(22:5(4Z,7Z,10Z,13Z,16Z)/18:1(11Z)/22:5(7Z,10Z,13Z,16Z,19Z)/22:5(7Z,10Z,13Z,16Z,19Z)) (SMP0080103); Cardiolipin Biosynthesis CL(22:5(4Z,7Z,10Z,13Z,16Z)/18:1(11Z)/22:5(7Z,10Z,13Z,16Z,19Z)/22:6(4Z,7Z,10Z,13Z,16Z,19Z)) (SMP0080104); Cardiolipin Biosynthesis CL(22:5(4Z,7Z,10Z,13Z,16Z)/18:1(11Z)/22:6(4Z,7Z,10Z,13Z,16Z,19Z)/18:1(11Z)) (SMP0080105); Cardiolipin Biosynthesis CL(22:5(4Z,7Z,10Z,13Z,16Z)/18:1(11Z)/22:6(4Z,7Z,10Z,13Z,16Z,19Z)/18:1(9Z)) (SMP0080106); Cardiolipin Biosynthesis CL(22:5(4Z,7Z,10Z,13Z,16Z)/18:1(11Z)/22:6(4Z,7Z,10Z,13Z,16Z,19Z)/22:5(4Z,7Z,10Z,13Z,16Z)) (SMP0080107); Cardiolipin Biosynthesis CL(22:5(4Z,7Z,10Z,13Z,16Z)/18:1(11Z)/22:6(4Z,7Z,10Z,13Z,16Z,19Z)/22:5(7Z,10Z,13Z,16Z,19Z)) (SMP0080108); Cardiolipin Biosynthesis CL(22:5(4Z,7Z,10Z,13Z,16Z)/18:1(11Z)/22:6(4Z,7Z,10Z,13Z,16Z,19Z)/22:6(4Z,7Z,10Z,13Z,16Z,19Z)) (SMP0080109); Cardiolipin Biosynthesis CL(22:5(4Z,7Z,10Z,13Z,16Z)/18:1(9Z)/22:5(4Z,7Z,10Z,13Z,16Z)/18:1(9Z)) (SMP0080110); Cardiolipin Biosynthesis CL(22:5(4Z,7Z,10Z,13Z,16Z)/18:1(9Z)/22:5(4Z,7Z,10Z,13Z,16Z)/18:2(9Z,12Z)) (SMP0080111); Cardiolipin Biosynthesis CL(22:5(4Z,7Z,10Z,13Z,16Z)/18:1(9Z)/22:5(4Z,7Z,10Z,13Z,16Z)/20:4(5Z,8Z,11Z,14Z)) (SMP0080112); Cardiolipin Biosynthesis CL(22:5(4Z,7Z,10Z,13Z,16Z)/18:1(9Z)/22:5(4Z,7Z,10Z,13Z,16Z)/22:5(4Z,7Z,10Z,13Z,16Z)) (SMP0080113); Cardiolipin Biosynthesis CL(22:5(4Z,7Z,10Z,13Z,16Z)/18:1(9Z)/22:5(4Z,7Z,10Z,13Z,16Z)/22:5(7Z,10Z,13Z,16Z,19Z)) (SMP0080114); Cardiolipin Biosynthesis CL(22:5(4Z,7Z,10Z,13Z,16Z)/18:1(9Z)/22:5(4Z,7Z,10Z,13Z,16Z)/22:6(4Z,7Z,10Z,13Z,16Z,19Z)) (SMP0080115); Cardiolipin Biosynthesis CL(22:5(4Z,7Z,10Z,13Z,16Z)/18:1(9Z)/22:5(7Z,10Z,13Z,16Z,19Z)/16:0) (SMP0080116); Cardiolipin Biosynthesis CL(22:5(4Z,7Z,10Z,13Z,16Z)/18:1(9Z)/22:5(7Z,10Z,13Z,16Z,19Z)/16:1(9Z)) (SMP0080117); Cardiolipin Biosynthesis CL(22:5(4Z,7Z,10Z,13Z,16Z)/18:1(9Z)/22:5(7Z,10Z,13Z,16Z,19Z)/18:0) (SMP0080118); Cardiolipin Biosynthesis CL(22:5(4Z,7Z,10Z,13Z,16Z)/18:1(9Z)/22:5(7Z,10Z,13Z,16Z,19Z)/18:1(11Z)) (SMP0080119); Cardiolipin Biosynthesis CL(22:5(4Z,7Z,10Z,13Z,16Z)/18:1(9Z)/22:5(7Z,10Z,13Z,16Z,19Z)/18:1(9Z)) (SMP0080120); Cardiolipin Biosynthesis CL(22:5(4Z,7Z,10Z,13Z,16Z)/18:1(9Z)/22:5(7Z,10Z,13Z,16Z,19Z)/18:2(9Z,12Z)) (SMP0080121); Cardiolipin Biosynthesis CL(22:5(4Z,7Z,10Z,13Z,16Z)/18:1(9Z)/22:5(7Z,10Z,13Z,16Z,19Z)/20:4(5Z,8Z,11Z,14Z)) (SMP0080122); Cardiolipin Biosynthesis CL(22:5(4Z,7Z,10Z,13Z,16Z)/18:1(9Z)/22:5(7Z,10Z,13Z,16Z,19Z)/22:5(4Z,7Z,10Z,13Z,16Z)) (SMP0080123); Cardiolipin Biosynthesis CL(22:5(4Z,7Z,10Z,13Z,16Z)/18:1(9Z)/22:5(7Z,10Z,13Z,16Z,19Z)/22:5(7Z,10Z,13Z,16Z,19Z)) (SMP0080124); Cardiolipin Biosynthesis CL(22:5(4Z,7Z,10Z,13Z,16Z)/18:1(9Z)/22:5(7Z,10Z,13Z,16Z,19Z)/22:6(4Z,7Z,10Z,13Z,16Z,19Z)) (SMP0080125); Cardiolipin Biosynthesis CL(22:5(4Z,7Z,10Z,13Z,16Z)/18:1(9Z)/22:6(4Z,7Z,10Z,13Z,16Z,19Z)/18:1(11Z)) (SMP0080126); Cardiolipin Biosynthesis CL(22:5(4Z,7Z,10Z,13Z,16Z)/18:1(9Z)/22:6(4Z,7Z,10Z,13Z,16Z,19Z)/18:1(9Z)) (SMP0080127); Cardiolipin Biosynthesis CL(22:5(4Z,7Z,10Z,13Z,16Z)/18:1(9Z)/22:6(4Z,7Z,10Z,13Z,16Z,19Z)/22:5(4Z,7Z,10Z,13Z,16Z)) (SMP0080128); Cardiolipin Biosynthesis CL(22:5(4Z,7Z,10Z,13Z,16Z)/18:1(9Z)/22:6(4Z,7Z,10Z,13Z,16Z,19Z)/22:5(7Z,10Z,13Z,16Z,19Z)) (SMP0080129); Cardiolipin Biosynthesis CL(22:5(4Z,7Z,10Z,13Z,16Z)/18:1(9Z)/22:6(4Z,7Z,10Z,13Z,16Z,19Z)/22:6(4Z,7Z,10Z,13Z,16Z,19Z)) (SMP0080130); Cardiolipin Biosynthesis CL(22:5(4Z,7Z,10Z,13Z,16Z)/18:2(9Z,12Z)/18:2(9Z,12Z)/18:1(11Z)) (SMP0080131); Cardiolipin Biosynthesis CL(22:5(4Z,7Z,10Z,13Z,16Z)/18:2(9Z,12Z)/18:2(9Z,12Z)/18:1(9Z)) (SMP0080132); Cardiolipin Biosynthesis CL(22:5(4Z,7Z,10Z,13Z,16Z)/18:2(9Z,12Z)/22:5(4Z,7Z,10Z,13Z,16Z)/18:2(9Z,12Z)) (SMP0080133); Cardiolipin Biosynthesis CL(22:5(4Z,7Z,10Z,13Z,16Z)/18:2(9Z,12Z)/22:5(4Z,7Z,10Z,13Z,16Z)/20:4(5Z,8Z,11Z,14Z)) (SMP0080134); Cardiolipin Biosynthesis CL(22:5(4Z,7Z,10Z,13Z,16Z)/18:2(9Z,12Z)/22:5(4Z,7Z,10Z,13Z,16Z)/22:5(4Z,7Z,10Z,13Z,16Z)) (SMP0080135); Cardiolipin Biosynthesis CL(22:5(4Z,7Z,10Z,13Z,16Z)/18:2(9Z,12Z)/22:5(4Z,7Z,10Z,13Z,16Z)/22:5(7Z,10Z,13Z,16Z,19Z)) (SMP0080136); Cardiolipin Biosynthesis CL(22:5(4Z,7Z,10Z,13Z,16Z)/18:2(9Z,12Z)/22:5(4Z,7Z,10Z,13Z,16Z)/22:6(4Z,7Z,10Z,13Z,16Z,19Z)) (SMP0080137); Cardiolipin Biosynthesis CL(22:5(4Z,7Z,10Z,13Z,16Z)/18:2(9Z,12Z)/22:5(7Z,10Z,13Z,16Z,19Z)/16:0) (SMP0080138); Cardiolipin Biosynthesis CL(22:5(4Z,7Z,10Z,13Z,16Z)/18:2(9Z,12Z)/22:5(7Z,10Z,13Z,16Z,19Z)/16:1(9Z)) (SMP0080139); Cardiolipin Biosynthesis CL(22:5(4Z,7Z,10Z,13Z,16Z)/18:2(9Z,12Z)/22:5(7Z,10Z,13Z,16Z,19Z)/18:0) (SMP0080140); Cardiolipin Biosynthesis CL(22:5(4Z,7Z,10Z,13Z,16Z)/18:2(9Z,12Z)/22:5(7Z,10Z,13Z,16Z,19Z)/18:1(11Z)) (SMP0080141); Cardiolipin Biosynthesis CL(22:5(4Z,7Z,10Z,13Z,16Z)/18:2(9Z,12Z)/22:5(7Z,10Z,13Z,16Z,19Z)/18:1(9Z)) (SMP0080142); Cardiolipin Biosynthesis CL(22:5(4Z,7Z,10Z,13Z,16Z)/18:2(9Z,12Z)/22:5(7Z,10Z,13Z,16Z,19Z)/18:2(9Z,12Z)) (SMP0080143); Cardiolipin Biosynthesis CL(22:5(4Z,7Z,10Z,13Z,16Z)/18:2(9Z,12Z)/22:5(7Z,10Z,13Z,16Z,19Z)/20:4(5Z,8Z,11Z,14Z)) (SMP0080144); Cardiolipin Biosynthesis CL(22:5(4Z,7Z,10Z,13Z,16Z)/18:2(9Z,12Z)/22:5(7Z,10Z,13Z,16Z,19Z)/22:5(4Z,7Z,10Z,13Z,16Z)) (SMP0080145); Cardiolipin Biosynthesis CL(22:5(4Z,7Z,10Z,13Z,16Z)/18:2(9Z,12Z)/22:5(7Z,10Z,13Z,16Z,19Z)/22:5(7Z,10Z,13Z,16Z,19Z)) (SMP0080146); Cardiolipin Biosynthesis CL(22:5(4Z,7Z,10Z,13Z,16Z)/18:2(9Z,12Z)/22:5(7Z,10Z,13Z,16Z,19Z)/22:6(4Z,7Z,10Z,13Z,16Z,19Z)) (SMP0080147); Cardiolipin Biosynthesis CL(22:5(4Z,7Z,10Z,13Z,16Z)/18:2(9Z,12Z)/22:6(4Z,7Z,10Z,13Z,16Z,19Z)/18:2(9Z,12Z)) (SMP0080148); Cardiolipin Biosynthesis CL(22:5(4Z,7Z,10Z,13Z,16Z)/18:2(9Z,12Z)/22:6(4Z,7Z,10Z,13Z,16Z,19Z)/22:5(4Z,7Z,10Z,13Z,16Z)) (SMP0080149); Cardiolipin Biosynthesis CL(22:5(4Z,7Z,10Z,13Z,16Z)/18:2(9Z,12Z)/22:6(4Z,7Z,10Z,13Z,16Z,19Z)/22:5(7Z,10Z,13Z,16Z,19Z)) (SMP0080150); Cardiolipin Biosynthesis CL(22:5(4Z,7Z,10Z,13Z,16Z)/18:2(9Z,12Z)/22:6(4Z,7Z,10Z,13Z,16Z,19Z)/22:6(4Z,7Z,10Z,13Z,16Z,19Z)) (SMP0080151); Cardiolipin Biosynthesis CL(22:5(4Z,7Z,10Z,13Z,16Z)/20:4(5Z,8Z,11Z,14Z)/22:5(4Z,7Z,10Z,13Z,16Z)/20:4(5Z,8Z,11Z,14Z)) (SMP0080152); Cardiolipin Biosynthesis CL(22:5(4Z,7Z,10Z,13Z,16Z)/20:4(5Z,8Z,11Z,14Z)/22:5(4Z,7Z,10Z,13Z,16Z)/22:5(4Z,7Z,10Z,13Z,16Z)) (SMP0080153); Cardiolipin Biosynthesis CL(22:5(4Z,7Z,10Z,13Z,16Z)/20:4(5Z,8Z,11Z,14Z)/22:5(4Z,7Z,10Z,13Z,16Z)/22:5(7Z,10Z,13Z,16Z,19Z)) (SMP0080154); Cardiolipin Biosynthesis CL(22:5(4Z,7Z,10Z,13Z,16Z)/20:4(5Z,8Z,11Z,14Z)/22:5(4Z,7Z,10Z,13Z,16Z)/22:6(4Z,7Z,10Z,13Z,16Z,19Z)) (SMP0080155); Cardiolipin Biosynthesis CL(22:5(4Z,7Z,10Z,13Z,16Z)/20:4(5Z,8Z,11Z,14Z)/22:5(7Z,10Z,13Z,16Z,19Z)/16:0) (SMP0080156); Cardiolipin Biosynthesis CL(22:5(4Z,7Z,10Z,13Z,16Z)/20:4(5Z,8Z,11Z,14Z)/22:5(7Z,10Z,13Z,16Z,19Z)/16:1(9Z)) (SMP0080157); Cardiolipin Biosynthesis CL(22:5(4Z,7Z,10Z,13Z,16Z)/20:4(5Z,8Z,11Z,14Z)/22:5(7Z,10Z,13Z,16Z,19Z)/18:0) (SMP0080158); Cardiolipin Biosynthesis CL(22:5(4Z,7Z,10Z,13Z,16Z)/20:4(5Z,8Z,11Z,14Z)/22:5(7Z,10Z,13Z,16Z,19Z)/18:1(11Z)) (SMP0080159); Cardiolipin Biosynthesis CL(22:5(4Z,7Z,10Z,13Z,16Z)/20:4(5Z,8Z,11Z,14Z)/22:5(7Z,10Z,13Z,16Z,19Z)/18:1(9Z)) (SMP0080160); Cardiolipin Biosynthesis CL(22:5(4Z,7Z,10Z,13Z,16Z)/20:4(5Z,8Z,11Z,14Z)/22:5(7Z,10Z,13Z,16Z,19Z)/18:2(9Z,12Z)) (SMP0080161); Cardiolipin Biosynthesis CL(22:5(4Z,7Z,10Z,13Z,16Z)/20:4(5Z,8Z,11Z,14Z)/22:5(7Z,10Z,13Z,16Z,19Z)/20:4(5Z,8Z,11Z,14Z)) (SMP0080162); Cardiolipin Biosynthesis CL(22:5(4Z,7Z,10Z,13Z,16Z)/20:4(5Z,8Z,11Z,14Z)/22:5(7Z,10Z,13Z,16Z,19Z)/22:5(4Z,7Z,10Z,13Z,16Z)) (SMP0080163); Cardiolipin Biosynthesis CL(22:5(4Z,7Z,10Z,13Z,16Z)/20:4(5Z,8Z,11Z,14Z)/22:5(7Z,10Z,13Z,16Z,19Z)/22:5(7Z,10Z,13Z,16Z,19Z)) (SMP0080164); Cardiolipin Biosynthesis CL(22:5(4Z,7Z,10Z,13Z,16Z)/20:4(5Z,8Z,11Z,14Z)/22:5(7Z,10Z,13Z,16Z,19Z)/22:6(4Z,7Z,10Z,13Z,16Z,19Z)) (SMP0080165); Cardiolipin Biosynthesis CL(22:5(4Z,7Z,10Z,13Z,16Z)/20:4(5Z,8Z,11Z,14Z)/22:6(4Z,7Z,10Z,13Z,16Z,19Z)/20:4(5Z,8Z,11Z,14Z)) (SMP0080166); Cardiolipin Biosynthesis CL(22:5(4Z,7Z,10Z,13Z,16Z)/20:4(5Z,8Z,11Z,14Z)/22:6(4Z,7Z,10Z,13Z,16Z,19Z)/22:5(4Z,7Z,10Z,13Z,16Z)) (SMP0080167); Cardiolipin Biosynthesis CL(22:5(4Z,7Z,10Z,13Z,16Z)/20:4(5Z,8Z,11Z,14Z)/22:6(4Z,7Z,10Z,13Z,16Z,19Z)/22:5(7Z,10Z,13Z,16Z,19Z)) (SMP0080168); Cardiolipin Biosynthesis CL(22:5(4Z,7Z,10Z,13Z,16Z)/20:4(5Z,8Z,11Z,14Z)/22:6(4Z,7Z,10Z,13Z,16Z,19Z)/22:6(4Z,7Z,10Z,13Z,16Z,19Z)) (SMP0080169); Cardiolipin Biosynthesis CL(22:5(4Z,7Z,10Z,13Z,16Z)/22:5(4Z,7Z,10Z,13Z,16Z)/22:5(4Z,7Z,10Z,13Z,16Z)/22:5(4Z,7Z,10Z,13Z,16Z)) (SMP0080170); Cardiolipin Biosynthesis CL(22:5(4Z,7Z,10Z,13Z,16Z)/22:5(4Z,7Z,10Z,13Z,16Z)/22:5(4Z,7Z,10Z,13Z,16Z)/22:5(7Z,10Z,13Z,16Z,19Z)) (SMP0080171); Cardiolipin Biosynthesis CL(22:5(4Z,7Z,10Z,13Z,16Z)/22:5(4Z,7Z,10Z,13Z,16Z)/22:5(4Z,7Z,10Z,13Z,16Z)/22:6(4Z,7Z,10Z,13Z,16Z,19Z)) (SMP0080172); Cardiolipin Biosynthesis CL(22:5(4Z,7Z,10Z,13Z,16Z)/22:5(4Z,7Z,10Z,13Z,16Z)/22:5(7Z,10Z,13Z,16Z,19Z)/16:0) (SMP0080173); Cardiolipin Biosynthesis CL(22:5(4Z,7Z,10Z,13Z,16Z)/22:5(4Z,7Z,10Z,13Z,16Z)/22:5(7Z,10Z,13Z,16Z,19Z)/16:1(9Z)) (SMP0080174); Cardiolipin Biosynthesis CL(22:5(4Z,7Z,10Z,13Z,16Z)/22:5(4Z,7Z,10Z,13Z,16Z)/22:5(7Z,10Z,13Z,16Z,19Z)/18:0) (SMP0080175); Cardiolipin Biosynthesis CL(22:5(4Z,7Z,10Z,13Z,16Z)/22:5(4Z,7Z,10Z,13Z,16Z)/22:5(7Z,10Z,13Z,16Z,19Z)/18:1(11Z)) (SMP0080176); Cardiolipin Biosynthesis CL(22:5(4Z,7Z,10Z,13Z,16Z)/22:5(4Z,7Z,10Z,13Z,16Z)/22:5(7Z,10Z,13Z,16Z,19Z)/18:1(9Z)) (SMP0080177); Cardiolipin Biosynthesis CL(22:5(4Z,7Z,10Z,13Z,16Z)/22:5(4Z,7Z,10Z,13Z,16Z)/22:5(7Z,10Z,13Z,16Z,19Z)/18:2(9Z,12Z)) (SMP0080178); Cardiolipin Biosynthesis CL(22:5(4Z,7Z,10Z,13Z,16Z)/22:5(4Z,7Z,10Z,13Z,16Z)/22:5(7Z,10Z,13Z,16Z,19Z)/20:4(5Z,8Z,11Z,14Z)) (SMP0080179); Cardiolipin Biosynthesis CL(22:5(4Z,7Z,10Z,13Z,16Z)/22:5(4Z,7Z,10Z,13Z,16Z)/22:5(7Z,10Z,13Z,16Z,19Z)/22:5(4Z,7Z,10Z,13Z,16Z)) (SMP0080180); Cardiolipin Biosynthesis CL(22:5(4Z,7Z,10Z,13Z,16Z)/22:5(4Z,7Z,10Z,13Z,16Z)/22:5(7Z,10Z,13Z,16Z,19Z)/22:5(7Z,10Z,13Z,16Z,19Z)) (SMP0080181); Cardiolipin Biosynthesis CL(22:5(4Z,7Z,10Z,13Z,16Z)/22:5(4Z,7Z,10Z,13Z,16Z)/22:5(7Z,10Z,13Z,16Z,19Z)/22:6(4Z,7Z,10Z,13Z,16Z,19Z)) (SMP0080182); Cardiolipin Biosynthesis CL(22:5(4Z,7Z,10Z,13Z,16Z)/22:5(4Z,7Z,10Z,13Z,16Z)/22:6(4Z,7Z,10Z,13Z,16Z,19Z)/16:0) (SMP0080183); Cardiolipin Biosynthesis CL(22:5(4Z,7Z,10Z,13Z,16Z)/22:5(4Z,7Z,10Z,13Z,16Z)/22:6(4Z,7Z,10Z,13Z,16Z,19Z)/16:1(9Z)) (SMP0080184); Cardiolipin Biosynthesis CL(22:5(4Z,7Z,10Z,13Z,16Z)/22:5(4Z,7Z,10Z,13Z,16Z)/22:6(4Z,7Z,10Z,13Z,16Z,19Z)/18:0) (SMP0080185); Cardiolipin Biosynthesis CL(22:5(4Z,7Z,10Z,13Z,16Z)/22:5(4Z,7Z,10Z,13Z,16Z)/22:6(4Z,7Z,10Z,13Z,16Z,19Z)/18:1(11Z)) (SMP0080186); Cardiolipin Biosynthesis CL(22:5(4Z,7Z,10Z,13Z,16Z)/22:5(4Z,7Z,10Z,13Z,16Z)/22:6(4Z,7Z,10Z,13Z,16Z,19Z)/18:1(9Z)) (SMP0080187); Cardiolipin Biosynthesis CL(22:5(4Z,7Z,10Z,13Z,16Z)/22:5(4Z,7Z,10Z,13Z,16Z)/22:6(4Z,7Z,10Z,13Z,16Z,19Z)/18:2(9Z,12Z)) (SMP0080188); Cardiolipin Biosynthesis CL(22:5(4Z,7Z,10Z,13Z,16Z)/22:5(4Z,7Z,10Z,13Z,16Z)/22:6(4Z,7Z,10Z,13Z,16Z,19Z)/20:4(5Z,8Z,11Z,14Z)) (SMP0080189); Cardiolipin Biosynthesis CL(22:5(4Z,7Z,10Z,13Z,16Z)/22:5(4Z,7Z,10Z,13Z,16Z)/22:6(4Z,7Z,10Z,13Z,16Z,19Z)/22:5(4Z,7Z,10Z,13Z,16Z)) (SMP0080190); Cardiolipin Biosynthesis CL(22:5(4Z,7Z,10Z,13Z,16Z)/22:5(4Z,7Z,10Z,13Z,16Z)/22:6(4Z,7Z,10Z,13Z,16Z,19Z)/22:5(7Z,10Z,13Z,16Z,19Z)) (SMP0080191)

Protein: Phosphatidate cytidylyltransferase 2 (gene CDS2, UniProt A0JNC1, BMDBP00079) (part 14 of 16)